PTPRH (protein tyrosine phosphatase, receptor type, H)
Signalling relations curated in SPIKE. Organism: Homo sapiens.

- Downstream: PTPRH inhibits (-) LCK by dephosphorylation [Ito 2003, PMID 12837766]
- Interacts with: PTPRH [PMID 15978577]; PTPRH [PMID 15978577]; LCK [PMID 12837766]